Reaction: NADH + isopimara-7,15-dienal = eicosan-1-ol + NAD(+)
Not balanced or not checked.
Compounds:
- NADH (MNXM10; chebi:57945), C21H27N7O14P2, charge -2, SMILES NC(=O)C1=CN([C@@H]2O[C@H](COP(=O)([O-])OP(=O)([O-])OC[C@H]3O[C@@H](N4C=NC5=C4N=CN=C5N)[C@H](O)[C@@H]3O)[C@@H](O)[C@H]2O)C=CC1
- isopimara-7,15-dienal (MNXM734844; chebi:52485), C20H30O, charge 0, SMILES C=C[C@@]1(C)CC[C@H]2C(=CC[C@@H]3[C@]2(C)CCC[C@@]3(C)C=O)C1
- eicosan-1-ol (MNXM32770; chebi:75627), C20H42O, charge 0, SMILES CCCCCCCCCCCCCCCCCCCCO
- NAD(+) (MNXM8; chebi:57540), C21H26N7O14P2, charge -1, SMILES NC(=O)C1=CC=C[N+]([C@@H]2O[C@H](COP(=O)([O-])OP(=O)([O-])OC[C@H]3O[C@@H](N4C=NC5=C4N=CN=C5N)[C@H](O)[C@@H]3O)[C@@H](O)[C@H]2O)=C1

The same reaction in each source database:
- ModelSEED: NAD + 1-eicosanol = NADH + 11 H+ + Isopimaradienal

Names: alcohol dehydrogenase [NAD(P)+]; ALCOHOL-DEHYDROGENASE-NADP+-RXN.c.metaexp.CPD-7869_CPD-8728_NAD_NADH; alcohol dehydrogenase [NAD(P)]; alcohol:NAD(P)+ oxidoreductase; aldehyde reductase (NADPH/NADH); retinal reductase; alcohol dehydrogenase [NAD(P)(+)]
EC numbers: 1.1.1.71 (alcohol dehydrogenase [NAD(P)(+)])
Source identifiers: ModelSEED rxn36116
MetaNetX MNXR181445
